CDP-diacylglycerol biosynthesis in Chlamydia muridarum (strain MoPn / Nigg)

Class: Phospholipid metabolism

Sub-pathway: CDP-diacylglycerol from sn-glycerol 3-phosphate
Step 3 of 3: Phosphatidate cytidylyltransferase, gene cdsA (TC_0736), UniProt Q9PJU1, EC 2.7.7.41
  a 1,2-diacyl-sn-glycero-3-phosphate + CTP + H(+) => a CDP-1,2-diacyl-sn-glycerol + diphosphate [RHEA:16229]
  Location: Cell membrane; Multi-pass membrane protein
  Evidence for the pathway: by similarity
